Relations of Homo sapiens FKBP3 in Comparative Toxicogenomics Database, through Pathway Commons
Gene-to-gene relations here were derived automatically, often by joining two papers through a shared chemical. They need not mean that one gene acts on the other.

FKBP3 has its state changed by OGA.
FKBP3 is affected by 17beta-estradiol [PMID 23019147]; 2-methylcholine [PMID 21179406]; 4,4'-sulfonyldiphenol [PMID 34186270]; FR900359 [PMID 37730182]; Lactic Acid [PMID 30851411]; Selenium [PMID 19244175]; aflatoxin B1 [PMID 27153756]; aristolochic acid A [PMID 33212167]; bisphenol A [PMID 25181051, 29275510, 30903817]; bisphenol F [PMID 34186270]; caffeine [PMID 35688186]; cobalt dichloride [PMID 19320972, 19376846]; copper(II) sulfate [PMID 19549813]; coumarin [PMID 35688186]; cyclosporin A [PMID 20106945, 25562108, 27989131]; dicrotophos [PMID 28302478]; enzyme inhibitor [PMID 23301498]; ivermectin [PMID 32959892]; ozone [PMID 35430440]; ribonucleotide; sodium arsenite [PMID 30528433]; sunitinib [PMID 31533062]; valproic acid [PMID 29154799].